# 2,3,3',4,4',5,5'-Heptachlorobiphenyl
KEGG compound C18123
Also called: PCB 189

[Properties]
- Formula: C12H3Cl7
- Exact mass: 391.8054
- Mol weight: 395.31

[Pathways]
- Dioxin degradation (map00621)

[Classification]
- Endocrine disrupting compounds > Dioxins and dioxin-like compounds > Mono-ortho PCBs

[Cross-references]
- CAS: 39635-31-9
- PubChem: 96024340
- ChEBI: 81525
- NIKKAJI: J126.414A
